EC 2.5.1.130: 2-carboxy-1,4-naphthoquinone phytyltransferase (BRENDA)
Reaction: phytyl diphosphate + 2-carboxy-1,4-naphthoquinone = demethylphylloquinone + diphosphate + CO2
Class: Transferases > Transferring alkyl or aryl groups, other than methyl groups > Transferring alkyl or aryl groups, other than methyl groups (only sub-subclass identified to date)
Synonyms: 1,4-dihydroxy-2-naphthoate polyprenyltransferase, 1,4-dioxo-2-naphthoate phytyltransferase; 1,4-diketo-2-naphthoate phytyltransferase, ABC4, MenA
MetaCyc pathways: phylloquinol biosynthesis

Johnson, T.W.; Zybailov, B.; Jones, A.D.; Bittl, R.; Zech, S.; Stehlik, D.; Golbeck, J.H.; Chitnis, P.R. Recruitment of a foreign quinone into the A1 site of photosystem I. In vivo replacement of plastoquinone-9 by media-supplemented naphthoquinones in phylloquinone biosynthetic pathway mutants of Synechocystis sp. PCC 6803 (2001), J. Biol. Chem., 276, 39512-39521.
Organisms: Synechocystis sp.
Substrates and products: phytyl diphosphate + 2-carboxy-1,4-naphthoquinone -> demethylphylloquinone + diphosphate + CO2 (product: phytylation occurs at position 3 of the 1,4-naphthoquinone ring. The specificity of the phytyltransferase enzyme is selective with respect to the group present at ring positions 2 and 3)

Shimada, H.; Ohno, R.; Shibata, M.; Ikegami, I.; Onai, K.; Ohto, M.A.; Takamiya, K. Inactivation and deficiency of core proteins of photosystems I and II caused by genetical phylloquinone and plastoquinone deficiency but retained lamellar structure in a T-DNA mutant of Arabidopsis (2005), Plant J., 41, 627-637.
Organisms: Arabidopsis thaliana
Protein: ABC4 (Q0WUA3)
Function: physiological function (mutant plants show pale-green young leaves and white old leaves. The ABC4 mutant plants contain no phylloquinone, and only about 3% plastoquinone. Photooxidation of P700 of PSI in the mutant is not observed, and the mutant has no P700. The maximum quantum yield of photosystem II in the ABc4 mutant is much decreased, and the electron transfer from PSII to PSI does not occur. The ultrastructure of the chloroplasts is almost the same as that of the wild-type plant. However, the chloroplasts in the albino leaves of the mutant are smaller and have a lot of grana thylakoids and few stroma thylakoids. The amounts of PSI and PSII core subunits in the mutant are significantly decreased)
Localisation: chloroplast
Names used: 1,4-dihydroxy-2-naphthoate polyprenyltransferase; ABC4